References for The Phospholemman (PLM) Family (TC 1.A.27)

Attali B., H. Latter, N. Rachamim, H. Garty. (1995). A corticosteroid-induced gene expressing an 'IsK-like' K+ channel activity in Xenopus oocytes. Proc. Natl. Acad. Sci. U.S.A. 92: 6092-6096
Barlow, I.L., E. Mackay, E. Wheater, A. Goel, S. Lim, S. Zimmerman, I. Woods, D.A. Prober, and J. Rihel. (2023). The zebrafish mutant implicates sodium homeostasis in sleep regulation. Elife 12:.
Bibert, S., S. Roy, D. Schaer, E. Felley-Bosco, and K. Geering. (2006). Structural and functional properties of two human FXYD3 (Mat-8) isoforms. J. Biol. Chem. 281: 39142-39151.
Chaumette, B., V. Ferrafiat, A. Ambalavanan, A. Goldenberg, A. Dionne-Laporte, D. Spiegelman, P.A. Dion, P. Gerardin, C. Laurent, D. Cohen, J. Rapoport, and G.A. Rouleau. (2020). Missense variants in ATP1A3 and FXYD gene family are associated with childhood-onset schizophrenia. Mol Psychiatry 25: 821-830.
Chen, L.S.K., C.F. Lo, R. Numann and M. Cuddy (1997). Characterization of the human and rat phospholemman (PLM) cDNAs and localization of the human PLM gene to chromosome 19q13.1. Genomics 41: 435-443.
Cheung, J.Y., X.Q. Zhang, J. Song, E. Gao, T.O. Chan, J.E. Rabinowitz, W.J. Koch, A.M. Feldman, and J. Wang. (2013). Coordinated regulation of cardiac Na+/Ca (2+) exchanger and Na (+)-K (+)-ATPase by phospholemman (FXYD1). Adv Exp Med Biol 961: 175-190.
Crambert, G., C. Li, D. Claeys, and K. Geering. (2005). FXYD3 (Mat-8), a new regulator of Na,K-ATPase. Mol. Biol. Cell 16: 2363-2371.
Crambert, G., C. Li, L.K. Swee, and K. Geering. (2004). FXYD7, mapping of functional sites involved in endoplasmic reticulum export, association with and regulation of Na,K-ATPase. J. Biol. Chem. 279: 30888-30895.
Delprat, B., J.L. Puel, and K. Geering. (2007). Dynamic expression of FXYD6 in the inner ear suggests a role of the protein in endolymph homeostasis and neuronal activity. Dev Dyn 236: 2534-2540.
Essandoh, K., J.M. Philippe, P.M. Jenkins, and M.J. Brody. (2020). Palmitoylation: A Fatty Regulator of Myocardial Electrophysiology. Front Physiol 11: 108.
Foskett, J.K. (1998). ClC and CFTR chloride channel gating. Annu. Rev. Physiol. 60: 689-717.
Garty, H. and S.J. Karlish. (2006). Role of FXYD proteins in ion transport. Annu. Rev. Physiol. 68: 431-459.
Goldschmidt, I., F. Grahammer, R. Warth, A. Schulz-Baldes, H. Garty, R. Greger, and M. Bleich. (2004). Kidney and colon electrolyte transport in CHIF knockout mice. Cell Physiol Biochem 14: 113-120.
Howie, J., K.J. Wypijewski, F. Plain, L.B. Tulloch, N.J. Fraser, and W. Fuller. (2018). Greasing the wheels or a spanner in the works? Regulation of the cardiac sodium pump by palmitoylation. Crit. Rev. Biochem. Mol. Biol. 1-17. [Epub: Ahead of Print]
Jespersen, T., M. Grunnet, H.B. Rasmussen, N.B. Jørgensen, H.S. Jensen, K. Angelo, S.P. Olesen, and D.A. Klaerke. (2006). The corticosteroid hormone induced factor: a new modulator of KCNQ1 channels? Biochem. Biophys. Res. Commun. 341: 979-988.
Jia, L.G., C. Donnet, R.C. Bogaev, R.J. Blatt, C.E. McKinney, K.H. Day, S.S. Berr, L.R. Jones, J.R. Moorman, K.J. Sweadner, and A.L. Tucker. (2005). Hypertrophy, increased ejection fraction, and reduced Na-K-ATPase activity in phospholemman-deficient mice. Am. J. Physiol. Heart Circ Physiol 288: H1982-1988.
Kadowaki, K., K. Sugimoto, F. Yamaguchi, T. Song, Y. Watanabe, K. Singh, and M. Tokuda. (2004). Phosphohippolin expression in the rat central nervous system. Brain Res Mol Brain Res 125: 105-112.
Kayed, H., J. Kleeff, A. Kolb, K. Ketterer, S. Keleg, K. Felix, T. Giese, R. Penzel, H. Zentgraf, M.W. Büchler, M. Korc, and H. Friess. (2006). FXYD3 is overexpressed in pancreatic ductal adenocarcinoma and influences pancreatic cancer cell growth. Int J Cancer 118: 43-54.
Kirk, K. and K. Strange (1998). Functional properties and physiological roles of organic solute channels. Annu. Rev. Physiol. 60: 719-739.
Li, C., G. Crambert, D. Thuillard, S. Roy, D. Schaer, and K. Geering. (2005). Role of the transmembrane domain of FXYD7 in structural and functional interactions with Na,K-ATPase. J. Biol. Chem. 280: 42738-42743.
Li, M., T. Nishimura, Y. Takeuchi, T. Hongu, Y. Wang, D. Shiokawa, K. Wang, H. Hirose, A. Sasahara, M. Yano, S. Ishikawa, M. Inokuchi, T. Ota, M. Tanabe, K.I. Tada, T. Akiyama, X. Cheng, C.C. Liu, T. Yamashita, S. Sugano, Y. Uchida, T. Chiba, H. Asahara, M. Nakagawa, S. Sato, Y. Miyagi, T. Shimamura, L.A.E. Nagai, A. Kanai, M. Katoh, S. Nomura, R. Nakato, Y. Suzuki, A. Tojo, D.C. Voon, S. Ogawa, K. Okamoto, T. Foukakis, and N. Gotoh. (2023). FXYD3 functionally demarcates an ancestral breast cancer stem cell subpopulation with features of drug-tolerant persisters. J Clin Invest 133:.
Lifshitz, Y., M. Lindzen, H. Garty, and S.J. Karlish. (2006). Functional interactions of phospholemman (PLM) (FXYD1) with Na+,K+-ATPase. Purification of alpha1/beta1/PLM complexes expressed in Pichia pastoris. J. Biol. Chem. 281: 15790-15799.
Lubarski, I., K. Pihakaski-Maunsbach, S.J. Karlish, A.B. Maunsbach, and H. Garty. (2005). Interaction with the Na,K-ATPase and tissue distribution of FXYD5 (related to ion channel). J. Biol. Chem. 280: 37717-37724.
Lubarski, I., S.J. Karlish, and H. Garty. (2007). Structural and functional interactions between FXYD5 and the Na+-K+-ATPase. Am. J. Physiol. Renal Physiol 293: F1818-1826.
Pavlovic, D., W. Fuller, and M.J. Shattock. (2013). Novel regulation of cardiac Na pump via phospholemman. J Mol. Cell Cardiol 61: 83-93.
Pirkmajer, S. and A.V. Chibalin. (2019). Hormonal regulation of Na-K-ATPase from the evolutionary perspective. Curr Top Membr 83: 315-351.
Pirkmajer, S., H. Kirchner, L. Lundell, P.V. Zelenin, J.R. Zierath, K.S. Makarova, Y.I. Wolf, and A.V. Chibalin. (2017). Early vertebrate origin and diversification of small transmembrane regulators of cellular ion transport. J. Physiol. [Epub: Ahead of Print]
Sha, Q., W. Pearson, L.C. Burcea, D.A. Wigfall, P.H. Schlesinger, C.G. Nichols, and R.W. Mercer. (2008). Human FXYD2 G41R mutation responsible for renal hypomagnesemia behaves as an inward-rectifying cation channel. Am. J. Physiol. Renal Physiol 295: F91-99.
Shindo, Y., K. Morishita, E. Kotake, H. Miura, P. Carninci, J. Kawai, Y. Hayashizaki, A. Hino, T. Kanda, and Y. Kusakabe. (2011). FXYD6, a Na,K-ATPase regulator, is expressed in type II taste cells. Biosci. Biotechnol. Biochem. 75: 1061-1066.
Wang, J., X.Q. Zhang, B.A. Ahlers, L.L. Carl, J. Song, L.I. Rothblum, R.C. Stahl, D.J. Carey, and J.Y. Cheung. (2006). Cytoplasmic tail of phospholemman interacts with the intracellular loop of the cardiac Na+/Ca2+ exchanger. J. Biol. Chem. 281: 32004-32014.
Yap, J.Q., J. Seflova, R. Sweazey, P. Artigas, and S.L. Robia. (2021). FXYD proteins and sodium pump regulatory mechanisms. J Gen Physiol 153:.
Zhang XQ., Wang J., Song J., Rabinowitz J., Chen X., Houser SR., Peterson BZ., Tucker AL., Feldman AM. and Cheung JY. (2015). Regulation of L-type calcium channel by phospholemman in cardiac myocytes. J Mol Cell Cardiol. 84:104-11.